# [Protein]-O-phospho-L-serine
KEGG compound C22692

Properties:
  Formula: C4H7N2O6PR2

Reactions:
  ATP + [Protein]-L-serine <=> ADP + [Protein]-O-phospho-L-serine (R13188, EC 2.7.11.35, 2.7.11.38)

Comment:
  Generic compound in reaction hierarchy

Cross-references:
  PubChem: 497620047
